Candidate Homo sapiens genes, from OCR of the figure and alias matching: GAL, GALT, UGP2, GLC1P, GALE, STS, ME2

Caption: Analysis of the galactose metabolism pathway during dormancy release in the P. kingianum rhizome bud. Comparisons of S2 vs. S1 and S3 vs. S2 are shown in (A) and (B), respectively. Genes marked with red were upregulated, and genes marked with blue were downregulated. Galtan: Galactan; Lac: Lactose; UDP-Galfur: UDP-Galactofuranose; Galtin: Galactinol; Melitol: Melibiitol; Epime: Epimelibiose; Gal-gly: Galactosyl-glycerol; Mannio: Manniotnose; Meli: Meliose
Paper: Carbohydrate regulation response to cold during rhizome bud dormancy release in Polygonatum kingianum. Yue Wang, et al. BMC Plant Biol. 2022;22:163. PMC8973533, F5
Pathway figure: Carbohydrate regulation response to cold during rhizome bud dormancy release in Polygonatum kingianum
